Relations of Homo sapiens cytidine 5'-monophosphate(2-) in HumanCyc, through Pathway Commons
Pathway Commons derived these pairs by rule from the database's reactions. Any PMIDs belong to those reactions, and may not test the pair.

cytidine 5'-monophosphate(2-) is produced from (2R)-CDP-glycerol(2-); (R)-4'-phosphonatopantothenate(3-) [PMID 11923312, 12906824, 15893380]; CTP(4-) [PMID 11923312, 12906824, 15893380]; L-cysteine zwitterion; alpha-N-acetylneuraminyl-2,3-beta-D-galactosyl group; alpha-N-acetylneuraminyl-2,3-beta-D-galactosyl-1,3-N-acetyl-D-galactosaminyl group; beta-D-GalNAc-(1->4)-[alpha-Neu5Ac-(2->3)]-beta-D-Gal-(1->4)-beta-D-Glc-(1<->1')-Cer.